RET signaling pathway and RET inhibitors in human cancer
RET signaling pathway and RET inhibitors in human cancer. Angelina T. Regua, et al. Front Oncol. 2022;12:932353. PMC9359433, F1

Canonical RET signaling. RET activation occurs upon fulfillment of multiple steps. Binding of GDNF-family ligands (GFLs) such as Artemin, Neurturin, Persephin, (ARTN, NRTN, PSPN, respectively), and GDNF to co-receptor GFRα1-4, concurrently with binding of calcium ions to the calcium binding domain, induces recruitment of RET, forming RET-GFRα complex. Formation of RET-GFRα complex brings two RET monomers in close proximity to induce homodimerization and crossphosphorylation of key RET tyrosine residues that recruit adaptor proteins important for propagation of RET signaling, such as PI3K/AKT, MAPK, PLCγ, and RAS/RAF/ERK. Thus, activation of RET signaling ultimately promotes cell proliferation, growth, and survival through activation of multiple downstream signaling cascades. CRD, cysteine-rich domain; TMD, transmembrane domain; TK, tyrosine kinase domain.

Possible Homo sapiens genes, matched automatically to the figure's text: GFRA4, GFRA1, GFRA3, GFRA2, STAT3, PSPN, ARTN, NRTN, GDNF, GRB7, GRB10, RET, SRC, GRB2, IRS1, IRS2, DOK5, DOK3, DOK1, DOK4, DOK2, FRS2, SHANK3
Possible Mus musculus genes, matched automatically to the figure's text: Gfra4, Gfra1, Gfra3, Gfra2, Stat3, Pspn, Artn, Nrtn, Gdnf, Grb7, Grb10, Ret, tk, Src, Grb2, Irs1, Irs2, Dok5, Dok3, Dok1, Dok4, Dok2, Frs2, Shank3, ras
